L-leucine biosynthesis in Kocuria rhizophila (strain ATCC 9341 / DSM 348 / NBRC 103217 / DC2201)

Class: Amino-acid biosynthesis

Sub-pathway: L-leucine from 3-methyl-2-oxobutanoate
Step 1 of 4: 2-isopropylmalate synthase, gene leuA (KRH_12930), UniProt B2GHT7, EC 2.3.3.13
  3-methyl-2-oxobutanoate + acetyl-CoA + H2O = (2S)-2-isopropylmalate + CoA + H(+) [RHEA:21524]
  Cofactors: Mg(2+)
  Location: Cytoplasm
  Function: Catalyzes the condensation of the acetyl group of acetyl-CoA with 3-methyl-2-oxobutanoate (2-ketoisovalerate) to form 3-carboxy-3-hydroxy-4-methylpentanoate (2-isopropylmalate).
  Evidence for the pathway: by sequence model
Step 2 of 4: 3-isopropylmalate dehydratase small subunit, gene leuD (KRH_10330), UniProt B2GFK7, EC 4.2.1.33
  (2R,3S)-3-isopropylmalate = (2S)-2-isopropylmalate [RHEA:32287]
  Evidence for the pathway: by sequence model
